anthranilate 3-monooxygenase (deaminating)
EC 1.14.13.35
Class: Oxidoreductases > Acting on paired donors, with incorporation or reduction of molecular oxygen > With NADH or NADPH as one donor, and incorporation of one atom of oxygen into the other donor
Systematic name: anthranilate,NADPH:oxygen oxidoreductase (3-hydroxylating, deaminating)
Also called: anthranilate hydroxylase; anthranilate 2,3-dioxygenase (deaminating); anthranilate hydroxylase (deaminating); anthranilic hydroxylase; anthranilate 2,3-hydroxylase (deaminating)

Reaction:
* anthranilate + NADPH + H+ + O2 = 2,3-dihydroxybenzoate + NADP+ + NH3

Reactions in KEGG:
* Anthranilate + Oxygen + NADPH + H+ <=> 2,3-Dihydroxybenzoate + Ammonia + NADP+ (R00980)

Substrates:
* anthranilate; NADPH; H+; O2

Products:
* 2,3-dihydroxybenzoate; NADP+; NH3

Pathways:
* Aminobenzoate degradation (map00627)

Comment:
* The enzyme from Aspergillus niger is an iron protein; that from the yeast Trichosporon cutaneum is a flavoprotein (FAD).

History:
* EC 1.14.13.35 created 1972 as EC 1.14.12.2, transferred 1990 to EC 1.14.13.35

References:
* Powlowski JB et al. Properties of anthranilate hydroxylase (deaminating), a flavoprotein from Trichosporon cutaneum. J Biol Chem 262:69-74 (1987) PMID:3793735
* Subramanian V and Vaidyanathan CS. Anthranilate hydroxylase from Aspergillus niger: new type of NADPH-linked nonheme iron monooxygenase. J Bacteriol 160:651-5 (1984) PMID:6501219
